Organism: Pseudomonas putida (strain GB-1)

Member: Cysteine desulfurase IscS, gene iscS (PputGB1_0885), UniProt B0KPH6, EC 2.8.1.7
  (sulfur carrier)-H + L-cysteine = (sulfur carrier)-SH + L-alanine [RHEA:43892]
  Cofactors: pyridoxal 5'-phosphate
  Location: Cytoplasm
  Function: Master enzyme that delivers sulfur to a number of partners involved in Fe-S cluster assembly, tRNA modification or cofactor biosynthesis. Catalyzes the removal of elemental sulfur atoms from cysteine to produce alanine. Functions as a sulfur delivery protein for Fe-S cluster synthesis onto IscU, an Fe-S scaffold assembly protein, as well as other S acceptor proteins.
  Evidence for the pathway: by sequence model

Pathway: iron-sulfur cluster biosynthesis (cofactor biosynthesis) in Pseudomonas putida (strain GB-1).
